# guanylurea hydrolase
EC 3.5.1.139
Also called: guuH (gene name)

Reactions in KEGG
* Carbamate <=> Ammonia + CO2 (R07316)
* Guanylurea + H2O <=> Guanidine + Ammonia + CO2 (R13625)
* Guanylurea + H2O <=> Guanidine + Carbamate (R13627)

Orthologs
* guanylurea hydrolase (guuH, K28690)
